L10_leader - Streptococcaceae
Streptococcaceae, RegPrecise 3

Biological process: Ribosome biogenesis
Regulator family: RF00557
Regulator type: RNA regulatory element
Genomes: Streptococcus pyogenes M1 GAS (2 genes); Streptococcus pneumoniae TIGR4 (2 genes); Streptococcus agalactiae 2603V/R (2 genes); Streptococcus mutans UA159 (2 genes); Streptococcus uberis 0140J (2 genes); Lactococcus lactis subsp. cremoris SK11 (2 genes); Lactococcus lactis subsp. lactis Il1403 (2 genes); Streptococcus thermophilus CNRZ1066 (2 genes); Streptococcus mitis B6 (2 genes); Streptococcus sanguinis SK36 (2 genes); Streptococcus suis 05ZYH33 (2 genes); Streptococcus gordonii str. Challis substr. CH1 (2 genes); Streptococcus dysgalactiae subsp. equisimilis GGS_124 (2 genes); Streptococcus equi subsp. zooepidemicus MGCS10565 (2 genes); Streptococcus gallolyticus UCN34 (2 genes)

Regulated gene orthologs, most conserved first:
- rplJ (LSU ribosomal protein L10p (P0)): 15 of 15 genomes (SPy1072, SP_1355, SAG1302, SMU.957, SUB0777, LACR_1387, L0407, str0536, smi_0783, SSA_1104, SSU05_0984, SGO_1192, SDEG_0853, Sez_1205, GALLO_1248)
- rplL (LSU ribosomal protein L7/L12 (P1/P2)): 15 of 15 genomes (SPy1073, SP_1354, SAG1301, SMU.960, SUB0778, LACR_1386, L0405, str0537, smi_0784, SSA_1105, SSU05_0983, SGO_1191, SDEG_0855, Sez_1204, GALLO_1247)
